Organism: Wigglesworthia glossinidia brevipalpis

Sub-pathway: protein N(6)-(lipoyl)lysine from octanoyl-[acyl-carrier-protein]
Step 1 of 2: Octanoyltransferase, gene lipB (WIGBR1750), UniProt Q8D326, EC 2.3.1.181
  octanoyl-[ACP] + L-lysyl-[protein] = N(6)-octanoyl-L-lysyl-[protein] + holo-[ACP] + H(+) [RHEA:17665]
  Location: Cytoplasm
  Evidence for the pathway: by sequence model
Step 2 of 2: Lipoyl synthase, gene lipA (WIGBR1760), UniProt Q8D325, EC 2.8.1.8
  [[Fe-S] cluster scaffold protein carrying a second [4Fe-4S](2+) cluster] + N(6)-octanoyl-L-lysyl-[protein] + 2 oxidized [2Fe-2S]-[ferredoxin] + 2 S-adenosyl-L-methionine + 4 H(+) = [[Fe-S] cluster scaffold protein] + N(6)-[(R)-dihydrolipoyl]-L-lysyl-[protein] + 4 Fe(3+) + 2 hydrogen sulfide + 2 5'-deoxyadenosine + 2 L-methionine + 2 reduced [2Fe-2S]-[ferredoxin] [RHEA:16585]
  Cofactors: [4Fe-4S] cluster
  Location: Cytoplasm
  Evidence for the pathway: by sequence model

Pathway: protein lipoylation via endogenous pathway (protein modification) in Wigglesworthia glossinidia brevipalpis.
